alpha-D-Gal-(1->3)-alpha-D-GlcNAc-diphospho-ditrans,octacis-undecaprenol (cpd36017) in ModelSEED biochemistry

formula C69H113NO17P2, charge -2, mass 1290.596; SMILES CC(=O)N[C@H]1[C@@H](OP(=O)([O-])OP(=O)([O-])OC/C=C(/C)CC/C=C(/C)CC/C=C(/C)CC/C=C(/C)CC/C=C(/C)CC/C=C(/C)CC/C=C(/C)CC/C=C(/C)CC/C=C(\C)CC/C=C(\C)CCC=C(C)C)O[C@H](CO)[C@@H](O)[C@@H]1O[C@H]1O[C@H](CO)[C@H](O)[C@H](O)[C@H]1O; InChIKey WZXSCLOEBAZOTJ-ATDYAINCSA-L

Synonyms: 2-acetamido-2-deoxy-3-O-alpha-D-galactopyranosyl-1-O-{[({[(2Z,6Z,10Z,14Z,18Z,22Z,26Z,30Z,34E,38E)-3,7,11,15,19,23,27,31,35,39,43-undecamethyltetratetraconta-2,6,10,14,18,22,26,30,34,38,42-undecaen-1-yl]oxy}phosphinato)oxy]phosphinato}-alpha-D-glucopyranose; alpha-D-Gal-(1->3)-alpha-D-GlcNAc-PP-Und; alpha-D-Gal-(1->3)-alpha-D-GlcNAc-di-trans,octa-cis-undecaprenyl diphosphate; alpha-D-galactopyranosyl-(1->3)-N-acetyl-alpha-D-glucosaminyl-diphospho-ditrans,octacis-undecaprenol; alpha-D-galactosyl-(1->3)-N-acetyl-alpha-D-glucosaminyl-diphospho-ditrans,octacis-undecaprenol

MetaCyc CPD-19418; ChEBI 133491

Formed in:
- Undecaprenyl diphospho N-acetyl-glucosamine + UDP-D-galactopyranose <=> UDP + H+ + alpha-D-Gal-(1->3)-alpha-D-GlcNAc-diphospho-ditrans,octacis-undecaprenol (rxn44076, EC 2.4.1.343)
Consumed in:
- UDP-N-acetylglucosamine + alpha-D-Gal-(1->3)-alpha-D-GlcNAc-diphospho-ditrans,octacis-undecaprenol <=> UDP + H+ + beta-D-GlcNAc-(1->3)-alpha-D-Gal-(1->3)-alpha-D-GlcNAc-PP-undecaprenol (rxn57143)
- dTDP-rhamnose + alpha-D-Gal-(1->3)-alpha-D-GlcNAc-diphospho-ditrans,octacis-undecaprenol <=> H+ + dTDP + alpha-L-Rha-(1->2)-alpha-D-Gal-(1->3)-alpha-D-GlcNAc-PP-Und (rxn57309)
- UDP-glucose + alpha-D-Gal-(1->3)-alpha-D-GlcNAc-diphospho-ditrans,octacis-undecaprenol <=> UDP + H+ + alpha-D-Glc-(1->4)-alpha-D-Gal-(1->3)-alpha-D-GlcNAc-diphospho-ditrans,octacis-undecaprenol (rxn59650)
- UDP-D-galactopyranose + alpha-D-Gal-(1->3)-alpha-D-GlcNAc-diphospho-ditrans,octacis-undecaprenol <=> UDP + H+ + beta-D-Gal-(1->3)-alpha-D-Gal-(1->3)-alpha-D-GlcNAc-diphospho-ditrans,octacis-undecaprenol (rxn59952)